GSPT2 (Homo sapiens): relations recorded in Comparative Toxicogenomics Database
Gene-to-gene relations here were derived automatically, often by joining two papers through a shared chemical. They need not mean that one gene acts on the other.

GSPT2 has its expression controlled by NOG [PMID 27188386].
GSPT2 is affected by 2,4-dibromophenyl 2,4,6-tribromophenyl ether [PMID 31675489]; 2-methylcholine [PMID 21179406]; 3,3',5,5'-tetrabromobisphenol A [PMID 31675489]; Arsenic Trioxide [PMID 25258189]; aflatoxin B1 [PMID 27153756]; arsenite(3-) [PMID 23974009]; avobenzone [PMID 31016361]; benzo[a]pyrene [PMID 27901495]; bisphenol A [PMID 31675489]; decabromodiphenyl ether [PMID 31675489]; dorsomorphin [PMID 27188386]; formaldehyde [PMID 20655997]; iron dichloride [PMID 35984750]; ivermectin [PMID 32959892]; nickel sulfate [PMID 22714537]; paracetamol [PMID 21420995]; sodium arsenite [PMID 28589171]; temozolomide [PMID 31758290]; trichostatin A [PMID 26272509, 27188386]; tunicamycin [PMID 29453283]; valproic acid [PMID 23179753, 25979313].